Organism: Candida tropicalis MYA 3404
Source: YEASTRACT+
Targets: 1 genes: 0 with DNA binding evidence, 1 with expression evidence, 0 with both
Sign: positive means that the factor raises the gene's expression

RT-PCR - wt vs TF mutant (indirect evidence; PMID 29030879). Strain MYA-3404. Condition: Lee's GlcNAc medium (pH 6.8),  25.C. Genes negatively regulated (1):
CTRG_03345

Regulon: CTRG_01097 regulon
Systematic name: CTRG_01097
Product: transcription factor
